Curated chemical-gene interactions, Comparative Toxicogenomics Database
Organism: Rattus norvegicus

Interactions in context:
- the compound binds to and results in decreased activity of ADRB3 protein (PMID 10344530, 8569714, 9718277)
- the compound inhibits the reaction [amibegron results in increased activity of ADRB3 protein] (PMID 8569714)
- the compound inhibits the reaction [CGP 12177 results in increased activity of ADRB3 protein] (PMID 8569714)
- the compound inhibits the reaction [Isoproterenol results in increased activity of ADRB3 protein] (PMID 17622774)
- the compound inhibits the reaction [Isoproterenol results in increased expression of ADRB3 protein] (PMID 20654104)
- the compound inhibits the reaction [Norepinephrine results in increased activity of ADRB3 protein] (PMID 17622774, 8569714)
- the compound inhibits the reaction [amibegron results in decreased expression of LEP mRNA] (PMID 9718277)
- the compound inhibits the reaction [Isoproterenol affects the expression of NOS3 mRNA] (PMID 17996136)
- the compound inhibits the reaction [Isoproterenol affects the expression of NOS3 protein] (PMID 17996136)
- the compound inhibits the reaction [amibegron results in increased expression of UCP1 mRNA] (PMID 9718277)

Effects on cell and tissue processes:
- the compound inhibits the reaction [Synephrine results in increased positive regulation of blood pressure], in Liver, Portal System (PMID 24287564)

Compound: 3-(2-ethylphenoxy)-1-(1,2,3,4-tetrahydronaphth-1-ylamino)-2-propanol oxalate (MeSH C097869)
